Organism: Bacillus subtilis 168
Source: SubtiWiki

Targets (14):
- ylmB (BSU_15350), N-formyl-4-amino-5-aminomethyl-2-methylpyrimidine deformylase: RNA switch
- thiT (BSU_30990), S protein of thiamine ECF transporter: RNA switch
- thiC (BSU_08790), 4-amino-5-hydroxymethyl-2-methylpyrimidine phosphate (HMP-P) synthase: RNA switch
Operon thiU-thiV-thiW-thiX
  - thiU (BSU_13240), thiamine ECF transporter (binding protein): RNA switch
  - thiV (BSU_13230), thiamine ECF transporter (membrane protein, thiamine-specific S protein): RNA switch
  - thiW (BSU_13220), thiamine ECF transporter (ATP-binding protein): RNA switch
  - thiX (BSU_13210), thiamine ECF transporter (membrane-spanning T protein): RNA switch
Operon tenA-tenI-thiO-thiS-thiG-thiF-thiD
  - tenA (BSU_11650), thiaminase II: RNA switch
  - tenI (BSU_11660), thiazole tautomerase: RNA switch
  - thiO (BSU_11670), glycine oxidase: RNA switch
  - thiS (BSU_11680), sulfur carrier protein: RNA switch
  - thiG (BSU_11690), thiamin thiazole synthase: RNA switch
  - thiF (BSU_11700), unknown: RNA switch
  - thiD (BSU_11710), 4-amino-5-hydroxymethyl-2-methylpyrimidinepyrophosphate kinase: RNA switch

Regulon: Thi-box regulon
Thi-box RNA
Function: control of thiC expression
Locus: BSU_misc_RNA_11
